Regulator: BCL3 (BCL3 transcription coactivator)
Species: Homo sapiens
Database: CollecTRI2
Regulator class: DNA-binding transcription factor
Content: signed links from curated resources and from text mining of abstracts (ExTRI2); counts in brackets are statements of an increase or a decrease

Activated targets (48):
- AICDA (activation induced cytidine deaminase): ExTRI2; PMID 20974684
- AKT1 (AKT serine/threonine kinase 1): ExTRI2; PMID 37794349, 36335454
- ASCL2 (achaete-scute family bHLH transcription factor 2): ExTRI2; PMID 30792270
- BCL2 (BCL2 apoptosis regulator): ExTRI2, NTNU Curated (5 up, 0 down); PMID 12835724, 27748795, 17923499, 10496350
- BCL6 (BCL6 transcription repressor): ExTRI2; PMID 26138292
- BIRC2 (baculoviral IAP repeat containing 2): ExTRI2 (2 up, 0 down); PMID 25089799
- BIRC3 (baculoviral IAP repeat containing 3): ExTRI2 (2 up, 0 down); PMID 25089799
- CA2 (carbonic anhydrase 2): ExTRI2; PMID 29973405
- CAMP (cathelicidin antimicrobial peptide): GEREDB; PMID 19282837
- CCND1 (cyclin D1): ExTRI2, GEREDB, NTNU Curated (20 up, 4 down); PMID 11713278, 12808109, 27748795, 20420878, 16940298, 26882953, 20737317, 19124656 and 8 more
- CD274 (CD274 molecule): ExTRI2 (3 up, 0 down); PMID 30135206
- CDH1 (cadherin 1): ExTRI2; PMID 25680527
- CDH2 (cadherin 2): ExTRI2; PMID 19124656
- CDK1 (cyclin dependent kinase 1): ExTRI2 (2 up, 0 down); PMID 33707466
- CEMIP (cell migration inducing hyaluronidase 1): ExTRI2; PMID 25366117
- CTNNB1 (catenin beta 1): ExTRI2 (2 up, 0 down); PMID 32355204
- DEFB4A (defensin beta 4A): ExTRI2 (2 up, 0 down); PMID 28901004
- DIABLO (diablo IAP-binding mitochondrial protein): ExTRI2; PMID 23494744
- DICER1 (dicer 1, ribonuclease III): ExTRI2; PMID 27748795
- EGFR (epidermal growth factor receptor): ExTRI2, TRRUST (10 up, 1 down); PMID 17881446, 18367518, 20410275, 21307189, 14678988
- ESRRA (estrogen related receptor alpha): ExTRI2 (2 up, 0 down); PMID 24293610, 19451226
- FZD1 (frizzled class receptor 1): ExTRI2; PMID 35681213
- GATA3 (GATA binding protein 3): ExTRI2; PMID 16081776
- GSK3B (glycogen synthase kinase 3 beta): ExTRI2; PMID 36335454
- IFNG (interferon gamma): ExTRI2, GEREDB (2 up, 0 down); PMID 12424703, 16790793
- IGHD (immunoglobulin heavy constant delta): ExTRI2; PMID 16533741
- IL2 (interleukin 2): ExTRI2 (2 up, 0 down); PMID 18557791, 19137648
- IL21 (interleukin 21): ExTRI2; PMID 26138292
- JUN (Jun proto-oncogene, AP-1 transcription factor subunit): ExTRI2; PMID 10497212
- LCN2 (lipocalin 2): ExTRI2; PMID 27489104
- LGR5 (leucine rich repeat containing G protein-coupled receptor 5): ExTRI2; PMID 30792270
- MAP3K8 (mitogen-activated protein kinase kinase kinase 8): ExTRI2; PMID 31772019
- MDM2 (MDM2 proto-oncogene): ExTRI2, SIGNOR (4 up, 0 down); PMID 16384933
- MYB (MYB proto-oncogene, transcription factor): ExTRI2, TRRUST, TFactS; PMID 9694711
- NOS2 (nitric oxide synthase 2): ExTRI2; PMID 17641044, 18668140
- PCNA (proliferating cell nuclear antigen): ExTRI2; PMID 36335454
- POU5F1 (POU class 5 homeobox 1): ExTRI2 (3 up, 0 down); PMID 29335071, 26303070
- PPARA (peroxisome proliferator activated receptor alpha): ExTRI2; PMID 19451226
- PSIP1 (PC4 and SRSF1 interacting protein 1): ExTRI2; PMID 10497212
- PTGS2 (prostaglandin-endoperoxide synthase 2): ExTRI2 (2 up, 0 down); PMID 32319612
- RXRA (retinoid X receptor alpha): ExTRI2 (3 up, 0 down); PMID 9812988
- SELP (selectin P): ExTRI2 (2 up, 0 down); PMID 7559449, 9488441
- SMAD3 (SMAD family member 3): ExTRI2 (3 up, 1 down); PMID 32240036, 27906182
- SOX2 (SRY-box transcription factor 2): ExTRI2 (2 up, 0 down); PMID 26303070, 33228022
- SOX9 (SRY-box transcription factor 9): ExTRI2; PMID 35351855
- TNFAIP3 (TNF alpha induced protein 3): ExTRI2; PMID 19826422
- TNFRSF10C (TNF receptor superfamily member 10c): ExTRI2 (2 up, 0 down); PMID 25808868
- TWIST2 (twist family bHLH transcription factor 2): ExTRI2; PMID 35681213

Repressed targets (30):
- ARHGDIB (Rho GDP dissociation inhibitor beta): ExTRI2; PMID 23149915
- BCL2L11 (BCL2 like 11): ExTRI2 (1 up, 1 down); PMID 16832056, 17102629
- BCL3 (BCL3 transcription coactivator): NTNU Curated; PMID 16732314
- CCL20 (C-C motif chemokine ligand 20): ExTRI2 (1 up, 1 down); PMID 28901004
- CRTC3 (CREB regulated transcription coactivator 3): GEREDB; PMID 17644518
- CTCF (CCCTC-binding factor): ExTRI2, TRRUST, SIGNOR (0 up, 7 down); PMID 21912613
- CXCL10 (C-X-C motif chemokine ligand 10): ExTRI2 (0 up, 2 down); PMID 25707546, 25616060, 21249144
- CXCL3 (C-X-C motif chemokine ligand 3): ExTRI2 (0 up, 2 down); PMID 21228348
- CXCL8 (C-X-C motif chemokine ligand 8): ExTRI2, GEREDB, NTNU Curated (5 up, 7 down); PMID 16306601, 28901004, 25089799, 37151134, 33986607
- CXCL9 (C-X-C motif chemokine ligand 9): ExTRI2 (0 up, 2 down); PMID 25707546, 25616060
- DEFB103B (defensin beta 103B): ExTRI2; PMID 19282837
- IL10 (interleukin 10): ExTRI2, NTNU Curated (4 up, 10 down); PMID 15465827, 16148099, 37653127, 29872577, 21228348
- IL17A (interleukin 17A): ExTRI2 (1 up, 2 down); PMID 25089799, 36335454
- IL23A (interleukin 23 subunit alpha): ExTRI2, GEREDB (1 up, 6 down); PMID 18375954, 36335454
- IL6 (interleukin 6): ExTRI2, NTNU Curated (2 up, 3 down); PMID 12907458, 26442662, 19586995, 36335454, 28674400
- KL (klotho): ExTRI2 (0 up, 2 down); PMID 28684863
- MMP1 (matrix metallopeptidase 1): ExTRI2 (9 up, 2 down); PMID 12932292, 12483727
- MYC (MYC proto-oncogene, bHLH transcription factor): ExTRI2; PMID 2682663
- NANOG (Nanog homeobox): ExTRI2 (2 up, 2 down); PMID 29335071, 26303070
- NFKB1 (nuclear factor kappa B subunit 1): ExTRI2, TRRUST, TFactS (1 up, 1 down); PMID 11387332, 14573596, 7896265, 20226854, 9218802
- NFKBIZ (NFKB inhibitor zeta): ExTRI2; PMID 19586995
- NME1 (NME/NM23 nucleoside diphosphate kinase 1): ExTRI2; PMID 23149915
- NME2 (NME/NM23 nucleoside diphosphate kinase 2): ExTRI2; PMID 23149915
- NME3 (NME/NM23 nucleoside diphosphate kinase 3): ExTRI2; PMID 23149915
- OLR1 (oxidized low density lipoprotein receptor 1): ExTRI2; PMID 36335454
- TGFB1 (transforming growth factor beta 1): ExTRI2; PMID 36335454
- TIMP1 (TIMP metallopeptidase inhibitor 1): ExTRI2; PMID 23149915
- TIMP2 (TIMP metallopeptidase inhibitor 2): ExTRI2; PMID 23149915
- TNF (tumor necrosis factor): ExTRI2, NTNU Curated (2 up, 19 down); PMID 22782967, 12907458, 15465827, 26442662, 22798670, 24130828, 15749903, 36335454 and 2 more
- TP53 (tumor protein p53): ExTRI2 (1 up, 3 down); PMID 16384933, 23494744

Targets with no sign in the literature, given a positive sign by the database's default rules (25):
- ANKRD1 (ankyrin repeat domain 1): ExTRI2; PMID 21249144
- CDC42 (cell division cycle 42): ExTRI2; PMID 31957805
- CTSL (cathepsin L): ExTRI2; PMID 21249144
- EIF4EBP1 (eukaryotic translation initiation factor 4E binding protein 1): ExTRI2; PMID 21249144
- FBXO32 (F-box protein 32): ExTRI2; PMID 21249144
- FBXO9 (F-box protein 9): ExTRI2; PMID 21249144
- FOXO3 (forkhead box O3): ExTRI2; PMID 21249144
- KLHL4 (kelch like family member 4): ExTRI2; PMID 26515727
- MTOR (mechanistic target of rapamycin kinase): ExTRI2; PMID 37794349
- NFKB2 (nuclear factor kappa B subunit 2): TFactS
- NFKBIA (NFKB inhibitor alpha): ExTRI2; PMID 1459457
- PDK4 (pyruvate dehydrogenase kinase 4): ExTRI2, NTNU Curated; PMID 19451226
- PPARG (peroxisome proliferator activated receptor gamma): ExTRI2; PMID 27405060
- PPARGC1A (PPARG coactivator 1 alpha): ExTRI2; PMID 27405060
- PSD (pleckstrin and Sec7 domain containing): TFactS
- PSMA6 (proteasome 20S subunit alpha 6): ExTRI2; PMID 21249144
- PSMC4 (proteasome 26S subunit, ATPase 4): ExTRI2; PMID 21249144
- PSMG4 (proteasome assembly chaperone 4): ExTRI2; PMID 21249144
- RELA (RELA proto-oncogene, NF-kB subunit): TRRUST; PMID 7896265
- RPTOR (regulatory associated protein of MTOR complex 1): ExTRI2; PMID 37794349
- RUNX1 (RUNX family transcription factor 1): ExTRI2; PMID 21249144
- STAT3 (signal transducer and activator of transcription 3): ExTRI2; PMID 27822067, 20974051
- TNFRSF12A (TNF receptor superfamily member 12A): ExTRI2; PMID 21249144
- TRIM63 (tripartite motif containing 63): ExTRI2; PMID 21249144, 23251550
- UBC (ubiquitin C): ExTRI2; PMID 21249144
